Pathway figure: Inhibition of host signalling pathways by VACV members of A46 and related families
Paper: A poxvirus Bcl-2-like gene family involved in regulation of host immune response: sequence similarity and evolutionary history. José M González, et al. Virol J. 2010;7:59-59. PMC2907574, F4
Automatic matches of the figure's words to Homo sapiens gene names (unchecked): TLR1, TLR2, TLR6, TLR4, MYD88, TIRAP, TLR3, TLR9, TLR8, TLR7, IRAK4, IRAK2, IRAK1, TRAF6, TAB1, TRAF3, TAB2, MAP3K8, IRF7, TBK1, IRF3

Caption: Inhibition of host signalling pathways by VACV members of A46 and related families. TLRs are distributed in the plasma membrane and endosomes. When a pathogen is recognized by a TLR adaptor proteins are recruited which transmit the signal further downstream until specific transcription factors are activated and enhance the expression of genes encoding type I IFNs and pro-inflammatory cytokines. VACV proteins belonging to A46 and N1 families interfere with the TLR signalling pathway at different levels. A46 targets all known adaptor proteins: MyD88, MAL (TIRAP), TRIF and TRAM. A52 targets IRAK2 and TRAF6, intermediary between adaptors and transcription factors. K7 inhibits IRAK2, TRAF6 and also DDX3, which is part of the complex that activates transcription factor IRF3. B15 targets the IKK complex by avoiding IKKbeta phosphorylation, what eventually causes the inhibition of NF-kappaB. N1 associates with several components of the IKK complex and with TBK1, inhibiting NF-kappaB and IRF3 activation, respectively.
